PDK3 (Homo sapiens): relations recorded in PhosphoSitePlus

PDK3 changes the state of PDHA1 [PMID 7499431, 7782287, 8798399, 9405293, 11092882, 11485553 and 121 more]; PDHA2 [PMID 7499431, 8798399, 9405293, 11485553, 11486000, 15491150 and 67 more].
PDK3 controls phosphorylation of PDHA1 [PMID 7782287, 11092882, 11485553, 11486000, 16436377, 17065338 and 114 more]; PDHA2 [PMID 16436377, 17494752, 18088087, 18212344, 18220336, 18669648 and 58 more].